TLR and BCR signaling and integration in CSR and antibody responses
B cell Toll-like receptors and immunoglobulin class-switch DNA recombination. Egest J. Pone, et al. Front Biosci (Landmark Ed). ;17:2594-2615. PMC4095906, Figure 3

TLR and BCR signaling and integration in CSR and antibody responses. TLR ligands located on the surface of microorganisms are recognized by the extracellular TLRs, whereas nucleic acid TLR ligands located inside microorganisms are recognized by endosomal TLRs. TLR signaling is initially relayed through homotypic TIR-TIR interactions with TIR-domain containing adapters such as MyD88 or TRIF, and eventually results in activation of several pathways, including the canonical NF-kB pathway. This induces, among other genes, expression of the non-canonical NF-kB precursor p100. Proximal BCR signaling activates the PI3K and PLCγ2 pathways, converging to nodes such as TAK1/TAB2/3/TRAF6 for NF-κB and MAPK pathway activation. Dual BCR/TLR signaling integrates to induce p100 processing to p52, thereby activating the non-canonical NF-κB pathway, which is required for induction of AID. TNFR member CD40 induces both canonical and non-canonical NF-κB activation, thereby inducing CSR.

Automatic matches of the figure's words to Homo sapiens gene names (unchecked): TLR4, BCR, CD40, MYD88, IRAK4, PLCG2, TRAF3, TRAF2, TRAF6, BCL10, MALT1, MTOR, TLR9, TAB2, TAB3, RELB, HOXC4, AICDA, MAL
